MNXR130344: reaction in the MetaNetX namespace

Reaction: Netilmicin phosphate + ADP = ATP + netilmycin
Not balanced or not checked.
Compounds:
- Netilmicin phosphate (MNXM168679; sabiorkM:26308)
- ADP (MNXM40333; chebi:456216), C10H12N5O10P2, charge -3, SMILES NC1=NC=NC2=C1N=CN2[C@@H]1O[C@H](COP(=O)([O-])OP(=O)([O-])[O-])[C@@H](O)[C@H]1O
- ATP (MNXM3; chebi:30616), C10H12N5O13P3, charge -4, SMILES NC1=NC=NC2=C1N=CN2[C@@H]1O[C@H](COP(=O)([O-])OP(=O)([O-])OP(=O)([O-])[O-])[C@@H](O)[C@H]1O
- netilmycin (MNXM739150; chebi:7528), C21H41N5O7, charge 0, SMILES CCN[C@@H]1C[C@H](N)[C@@H](O[C@H]2OC(CN)=CC[C@H]2N)[C@H](O)[C@H]1O[C@H]1OC[C@H](O)[C@@H](NC)[C@@]1(C)O
EC numbers: 2.7.1

The same reaction in each source database:
- SABIO-RK 11246: ATP + Netilmicin = ADP + Netilmicin phosphate
